Pathway figure: Androgen pathway resistance in prostate cancer and therapeutic implications
Paper: Androgen pathway resistance in prostate cancer and therapeutic implications. Benjamin L Maughan, et al. Expert Opin Pharmacother. ;16(10):1521-1537. PMC4696015, F2
Automatic matches of the figure's words to Homo sapiens gene names (unchecked): AR, PTEN, MTOR
Automatic matches of the figure's words to Mus musculus gene names (unchecked): Ar, Pten, ras, Mtor

Caption: Mechanisms of resistance to androgen deprivation therapy demonstrating AR ligand-dependent and ligand-independent mechanisms.AR: Androgen receptor; AR-V7: Alternate splice variant 7 of the androgen receptor (it is unknown currently if HSP bind to the AR splice variants); DHT: Dihydrotestosterone; HSP: Heat-shock protein; P: Phosphorylation; RTK: Receptor tyrosine kinase; S: Other steroids (e.g., glucocorticoids).
